Automatic matches of the figure's words to Homo sapiens gene names (unchecked): MAP1LC3A, GTF2H1, SQSTM1, KHDRBS1, NUP62, DCTN4, MAPK8, MAPK9, MAPK10

Caption: Mechanism of FJHQ inhibition of autophagy and synergistic effect of FJHQ and chemotherapy drugs. Cisplatin and paclitaxel induce mitochondrial damage to release ROS. However, the autophagy pathway removes damaged mitochondria and weakens the cytotoxic effects of chemotherapy drugs. As a novel late-stage autophagy inhibitor, FJHQ inhibits the maturity of cathepsin in lysosome, thus blocking autophagy pathway. When combined with FJHQ, the damaged mitochondria cannot be cleared through the normal autophagy pathway, leading to excessive ROS accumulation and further activation of the MAPK pathway. FJHQ Fangjihuangqi Decoction, Cis Cisplatin, PTX Paclitaxel:
Paper: Identification of Fangjihuangqi Decoction as a late-stage autophagy inhibitor with an adjuvant anti-tumor effect against non-small cell lung cancer. Qiugu Chen, et al. Chin Med. 2023;18:68. PMC10246325, F8
Pathway figure: Identification of Fangjihuangqi Decoction as a late-stage autophagy inhibitor with an adjuvant anti-tumor effect against non-small cell lung cancer
